Causal activity model. Organism: Staphylococcus aureus subsp. aureus NCTC 8325.

1. protein kinase inhibitor activity, enabled by lyrA [mutant phenotype: PMID 29543889]
   input: walK [PMID 29543889]
   occurs in: division septum [PMID 29543889]
   part of: single-species biofilm formation [PMID 29543889]
   directly negatively regulates (-) step 2 (walK histidine phosphotransfer kinase activity) [mutant phenotype: PMID 29543889]
2. histidine phosphotransfer kinase activity, enabled by walK [direct assay: PMID 14762013]
   input: walR [PMID 14762013]
   part of: phosphorelay signal transduction system (part of single-species submerged biofilm formation) [PMID 14762013]
   directly positively regulates (+) step 3 (walR DNA-binding transcription activator activity) [direct assay: PMID 14762013]
3. DNA-binding transcription activator activity, enabled by walR [mutant phenotype: PMID 17827301]
   input: isaA [PMID 14762013]
   part of: single-species submerged biofilm formation [PMID 17827301]
   indirectly positively regulates (+) step 4 (isaA hydrolase activity, acting on glycosyl bonds) [direct assay: 14762013]
4. hydrolase activity, acting on glycosyl bonds, enabled by isaA [direct assay: PMID 17675373]
   part of: single-species submerged biofilm formation [PMID 35744637]

Gene products: isaA, lyrA, walK, walR

Model: WalKR operon & spdC/lyrA in biofilm formation (S. aureus)